OR3A3 (Homo sapiens): relations recorded in Comparative Toxicogenomics Database

OR3A3 is affected by (+)-catechin [PMID 24763279]; cadmium atom [PMID 35301059]; folic acid [PMID 21867686]; propanal [PMID 26079696].